MNXR183674: reaction in the MetaNetX namespace

Reaction: S-NEDD8-yl-NEDD8-E1-L-cysteine (MNXM1091430) + diphosphate (MNXM11) + AMP (MNXM728294) = ATP (MNXM3) + an [L-cysteine desulfurase] (MNXM6308) + N-Alkylglycine (MNXM728582)
Not balanced or not checked.
Compounds:
- S-NEDD8-yl-NEDD8-E1-L-cysteine (MNXM1091430; seedM:cpd36740), C5H9N2O2S*3, charge 2, SMILES [*][NH2+]CC(=O)SC[C@H]([NH2+][*])C([*])=O
- diphosphate (MNXM11; chebi:33019), HO7P2, charge -3, SMILES [H]OP(=O)([O-])OP(=O)([O-])[O-]
- AMP (MNXM728294; chebi:456215), C10H12N5O7P, charge -2, SMILES NC1=NC=NC2=C1N=CN2[C@@H]1O[C@H](COP(=O)([O-])[O-])[C@@H](O)[C@H]1O
- ATP (MNXM3; chebi:30616), C10H12N5O13P3, charge -4, SMILES NC1=NC=NC2=C1N=CN2[C@@H]1O[C@H](COP(=O)([O-])OP(=O)([O-])OP(=O)([O-])[O-])[C@@H](O)[C@H]1O
- an [L-cysteine desulfurase] (MNXM6308; metacycM:L-Cysteine-Desulfurases), C3H5NOS*2, charge 0, SMILES [*]N[C@@H](CS)C([*])=O
- N-Alkylglycine (MNXM728582; seedM:cpd27582), C2H4NO2*, charge 0, SMILES [*][NH2+]CC(=O)[O-]
EC numbers: 6.2.1.r

The same reaction in each source database:
- ModelSEED rxn40800: ATP + L-Cysteine-Desulfurases + N-Alkylglycine = PPi + AMP + 2 H+ + S-NEDD8-yl-NEDD8-E1-L-cysteine
